Methamphetamine (part 4 of 5)
Mus musculus, Comparative Toxicogenomics Database, MeSH D008694

- Methamphetamine results in increased dopamine metabolic process, in Nucleus Accumbens (PMID 29467000)
- Methamphetamine results in increased dopamine metabolic process, in Tegmentum Mesencephali (PMID 29467000)
- [Methamphetamine results in increased dopamine metabolic process] which results in decreased abundance of Dopamine, in Corpus Striatum (PMID 29467000)
- [Methamphetamine results in increased dopamine metabolic process] which results in decreased abundance of Dopamine, in Nucleus Accumbens (PMID 29467000)
- [Methamphetamine results in increased dopamine metabolic process] which results in decreased abundance of Dopamine, in Tegmentum Mesencephali (PMID 29467000)
- [Methamphetamine results in increased dopamine metabolic process] which results in increased abundance of Dopamine metabolite, in Corpus Striatum (PMID 29467000)
- [Methamphetamine results in increased dopamine metabolic process] which results in increased abundance of Dopamine metabolite, in Nucleus Accumbens (PMID 29467000)
- [Methamphetamine results in increased dopamine metabolic process] which results in increased abundance of Dopamine metabolite, in Tegmentum Mesencephali (PMID 29467000)
- norbinaltorphimine inhibits the reaction [ginsenoside Re inhibits the reaction [PDYN gene mutant form promotes the reaction [Methamphetamine results in increased dopamine metabolic process]]], in Corpus Striatum (PMID 29467000)
- norbinaltorphimine inhibits the reaction [ginsenoside Re inhibits the reaction [PDYN gene mutant form promotes the reaction [[Methamphetamine results in increased dopamine metabolic process] which results in decreased abundance of Dopamine]]], in Corpus Striatum (PMID 29467000)
- norbinaltorphimine inhibits the reaction [ginsenoside Re inhibits the reaction [PDYN gene mutant form promotes the reaction [[Methamphetamine results in increased dopamine metabolic process] which results in increased abundance of Dopamine metabolite]]], in Corpus Striatum (PMID 29467000)
- PDYN gene mutant form promotes the reaction [Methamphetamine results in increased dopamine metabolic process], in Corpus Striatum (PMID 29467000)
- PDYN gene mutant form promotes the reaction [[Methamphetamine results in increased dopamine metabolic process] which results in decreased abundance of Dopamine], in Corpus Striatum (PMID 29467000)
- PDYN gene mutant form promotes the reaction [[Methamphetamine results in increased dopamine metabolic process] which results in increased abundance of Dopamine metabolite], in Corpus Striatum (PMID 29467000)
- pyrrolidine dithiocarbamic acid affects the reaction [GPX1 protein affects the reaction [[Methamphetamine affects dopamine metabolic process] which results in decreased abundance of Dopamine]], in Corpus Striatum (PMID 34082047)
- pyrrolidine dithiocarbamic acid inhibits the reaction [[Methamphetamine affects dopamine metabolic process] which results in decreased abundance of Dopamine], in Corpus Striatum (PMID 34082047)
- TAAR1 protein affects the reaction [Methamphetamine results in decreased dopamine metabolic process], in Corpus Striatum (PMID 28919515)
- Methamphetamine affects dopamine transport, in Brain (PMID 22329540)
- [Methamphetamine results in decreased intestinal epithelial structure maintenance] which results in decreased establishment of endothelial intestinal barrier, in Colon, Intestinal Mucosa (PMID 35390362)
- [[Methamphetamine results in decreased intestinal epithelial structure maintenance] which results in decreased establishment of endothelial intestinal barrier] which results in increased secretion of Lipopolysaccharides, in Colon, Intestinal Mucosa (PMID 35390362)
- [Neomycin co-treated with Metronidazole co-treated with Ampicillin co-treated with Vancomycin] inhibits the reaction [[Methamphetamine results in decreased intestinal epithelial structure maintenance] which results in decreased establishment of endothelial intestinal barrier], in Colon, Intestinal Mucosa (PMID 35390362)
- [Neomycin co-treated with Metronidazole co-treated with Ampicillin co-treated with Vancomycin] inhibits the reaction [[[Methamphetamine results in decreased intestinal epithelial structure maintenance] which results in decreased establishment of endothelial intestinal barrier] which results in increased secretion of Lipopolysaccharides], in Colon, Intestinal Mucosa (PMID 35390362)
- TLR4 gene mutant form inhibits the reaction [[Methamphetamine results in decreased intestinal epithelial structure maintenance] which results in decreased establishment of endothelial intestinal barrier], in Colon, Intestinal Mucosa (PMID 35390362)
- TLR4 gene mutant form inhibits the reaction [[[Methamphetamine results in decreased intestinal epithelial structure maintenance] which results in decreased establishment of endothelial intestinal barrier] which results in increased secretion of Lipopolysaccharides], in Colon, Intestinal Mucosa (PMID 35390362)
- Methamphetamine results in increased exosomal secretion, in Neurons, Cells, Cultured (PMID 32569805)
- [Methamphetamine results in increased exosomal secretion] which results in increased transport of SNCA protein modified form, in Neurons, Cells, Cultured (PMID 32569805)
- Methamphetamine results in decreased exploration behavior (PMID 36720452)
- obeticholic acid inhibits the reaction [Methamphetamine results in decreased exploration behavior] (PMID 36720452)
- Methamphetamine affects glutamate metabolic process, in Nucleus Accumbens (PMID 32203791)
- [Methamphetamine affects glutamate metabolic process] which results in increased abundance of Glutamic Acid, in Ventral Tegmental Area (PMID 32203791)
- [Methamphetamine affects glutamate metabolic process] which results in increased abundance of Glutamic Acid, in Nucleus Accumbens (PMID 32203791)
- Methamphetamine results in increased heat generation (PMID 29782882)
- Methamphetamine results in decreased homeostasis of number of cells, in Colon, Goblet Cells (PMID 35390362)
- [Neomycin co-treated with Metronidazole co-treated with Ampicillin co-treated with Vancomycin] inhibits the reaction [Methamphetamine results in decreased homeostasis of number of cells], in Colon, Goblet Cells (PMID 35390362)
- [Neomycin co-treated with Metronidazole co-treated with Ampicillin co-treated with Vancomycin] promotes the reaction [TLR4 gene mutant form inhibits the reaction [Methamphetamine results in decreased homeostasis of number of cells]], in Colon, Goblet Cells (PMID 35390362)
- TLR4 gene mutant form inhibits the reaction [Methamphetamine results in decreased homeostasis of number of cells], in Colon, Goblet Cells (PMID 35390362)
- Methamphetamine results in decreased host-mediated regulation of intestinal microbiota composition, in Cecum (PMID 35688268)
- Methamphetamine results in increased host-mediated regulation of intestinal microbiota composition, in Feces (PMID 35390362)
- [Neomycin co-treated with Metronidazole co-treated with Ampicillin co-treated with Vancomycin] inhibits the reaction [Methamphetamine results in increased host-mediated regulation of intestinal microbiota composition], in Feces (PMID 35390362)
- obeticholic acid inhibits the reaction [Methamphetamine results in increased host-mediated regulation of intestinal microbiota composition], in Cecum (PMID 35688268)
- TLR4 gene mutant form inhibits the reaction [Methamphetamine results in increased host-mediated regulation of intestinal microbiota composition], in Feces (PMID 35390362)
- GW 4869 promotes the reaction [[Methamphetamine affects import into cell] which results in increased import of amyloid beta-protein (1-42)], in Microglia, Cell Line, Transformed (PMID 35643125)
- Methamphetamine affects import into cell, in Microglia, Cell Line, Transformed (PMID 35643125)
- [Methamphetamine affects import into cell] which results in increased import of amyloid beta-protein (1-42), in Microglia, Cell Line, Transformed (PMID 35643125)
- Methamphetamine inhibits the reaction [[bafilomycin A1 affects import into cell] which results in increased import of amyloid beta-protein (1-42)], in Microglia, Cell Line, Transformed (PMID 35643125)
- Methamphetamine promotes the reaction [[GW 4869 affects import into cell] which results in increased import of amyloid beta-protein (1-42)], in Microglia, Cell Line, Transformed (PMID 35643125)
- Methamphetamine results in decreased intestinal epithelial structure maintenance, in Colon, Intestinal Mucosa (PMID 35390362)
- [Neomycin co-treated with Metronidazole co-treated with Ampicillin co-treated with Vancomycin] inhibits the reaction [Methamphetamine results in decreased intestinal epithelial structure maintenance], in Colon, Intestinal Mucosa (PMID 35390362)
- TLR4 gene mutant form inhibits the reaction [Methamphetamine results in decreased intestinal epithelial structure maintenance], in Colon, Intestinal Mucosa (PMID 35390362)
- EPHX1 protein affects the reaction [[Methamphetamine results in increased lipid catabolic process] which results in increased abundance of 4-hydroxy-2-nonenal], in Corpus Striatum (PMID 31422080)
- Methamphetamine results in increased lipid catabolic process, in Corpus Striatum (PMID 31422080)
- [Methamphetamine results in increased lipid catabolic process] which results in increased abundance of 4-hydroxy-2-nonenal, in Corpus Striatum (PMID 31422080)
- PRKCD protein affects the reaction [[Methamphetamine results in increased lipid catabolic process] which results in increased abundance of 4-hydroxy-2-nonenal], in Corpus Striatum (PMID 31422080)
- 3-((3,5-bis(trifluoromethyl)phenyl)methyloxy)-2-phenylpiperidine inhibits the reaction [norbinaltorphimine inhibits the reaction [ginsenoside Re inhibits the reaction [PDYN gene mutant form promotes the reaction [Methamphetamine results in increased lipid oxidation]]]], in Corpus Striatum (PMID 29467000)
- 3-((3,5-bis(trifluoromethyl)phenyl)methyloxy)-2-phenylpiperidine inhibits the reaction [norbinaltorphimine inhibits the reaction [ginsenoside Re inhibits the reaction [PDYN gene mutant form promotes the reaction [[Methamphetamine results in increased lipid oxidation] which results in increased abundance of 4-hydroxy-2-nonenal]]]], in Corpus Striatum (PMID 29467000)
- 3-((3,5-bis(trifluoromethyl)phenyl)methyloxy)-2-phenylpiperidine inhibits the reaction [PDYN gene mutant form promotes the reaction [Methamphetamine results in increased lipid oxidation]], in Corpus Striatum (PMID 29467000)
- 3-((3,5-bis(trifluoromethyl)phenyl)methyloxy)-2-phenylpiperidine inhibits the reaction [PDYN gene mutant form promotes the reaction [[Methamphetamine results in increased lipid oxidation] which results in increased abundance of 4-hydroxy-2-nonenal]], in Corpus Striatum (PMID 29467000)
- ginsenoside Re inhibits the reaction [Methamphetamine results in increased lipid oxidation], in Corpus Striatum (PMID 29467000)
- ginsenoside Re inhibits the reaction [[Methamphetamine results in increased lipid oxidation] which results in increased abundance of 4-hydroxy-2-nonenal], in Corpus Striatum (PMID 29467000)
- ginsenoside Re inhibits the reaction [PDYN gene mutant form promotes the reaction [Methamphetamine results in increased lipid oxidation]], in Corpus Striatum (PMID 29467000)
- ginsenoside Re inhibits the reaction [PDYN gene mutant form promotes the reaction [[Methamphetamine results in increased lipid oxidation] which results in increased abundance of 4-hydroxy-2-nonenal]], in Corpus Striatum (PMID 29467000)
- Methamphetamine affects lipid oxidation, in Brain (PMID 22512859)
- Methamphetamine results in increased lipid oxidation, in Corpus Striatum (PMID 29467000)
- [Methamphetamine results in increased lipid oxidation] which results in increased abundance of 4-hydroxy-2-nonenal, in Corpus Striatum (PMID 29467000)
- norbinaltorphimine inhibits the reaction [ginsenoside Re inhibits the reaction [PDYN gene mutant form promotes the reaction [Methamphetamine results in increased lipid oxidation]]], in Corpus Striatum (PMID 29467000)
- norbinaltorphimine inhibits the reaction [ginsenoside Re inhibits the reaction [PDYN gene mutant form promotes the reaction [[Methamphetamine results in increased lipid oxidation] which results in increased abundance of 4-hydroxy-2-nonenal]]], in Corpus Striatum (PMID 29467000)
- PDYN gene mutant form promotes the reaction [Methamphetamine results in increased lipid oxidation], in Corpus Striatum (PMID 29467000)
- PDYN gene mutant form promotes the reaction [[Methamphetamine results in increased lipid oxidation] which results in increased abundance of 4-hydroxy-2-nonenal], in Corpus Striatum (PMID 29467000)
- PRKCD protein affects the reaction [Methamphetamine affects lipid oxidation], in Brain (PMID 22512859)
- [rottlerin results in decreased activity of PRKCD protein] inhibits the reaction [Methamphetamine affects lipid oxidation], in Brain (PMID 22512859)
- Methamphetamine affects lipopolysaccharide metabolic process, in Serum (PMID 36720452)
- [Methamphetamine affects lipopolysaccharide metabolic process] which results in increased abundance of Lipopolysaccharides, in Serum (PMID 36720452)
- obeticholic acid inhibits the reaction [[Methamphetamine affects lipopolysaccharide metabolic process] which results in increased abundance of Lipopolysaccharides], in Serum (PMID 36720452)
- EPHX1 protein affects the reaction [Methamphetamine results in decreased locomotion involved in locomotory behavior] (PMID 31422080)
- GPX1 protein affects the reaction [Methamphetamine results in decreased locomotion involved in locomotory behavior] (PMID 34082047)
- Methamphetamine results in decreased locomotion involved in locomotory behavior (PMID 31422080, 34082047)
- Methamphetamine results in increased locomotion involved in locomotory behavior (PMID 29081089, 29782882)
- PRKCD protein affects the reaction [Methamphetamine results in decreased locomotion involved in locomotory behavior] (PMID 31422080)
- pyrrolidine dithiocarbamic acid affects the reaction [GPX1 protein affects the reaction [Methamphetamine results in decreased locomotion involved in locomotory behavior]] (PMID 34082047)
- pyrrolidine dithiocarbamic acid inhibits the reaction [Methamphetamine results in decreased locomotion involved in locomotory behavior] (PMID 34082047)
- Methamphetamine affects locomotory behavior (PMID 22512859)
- PRKCD protein affects the reaction [Methamphetamine affects locomotory behavior] (PMID 22512859)
- [rottlerin results in decreased activity of PRKCD protein] inhibits the reaction [Methamphetamine affects locomotory behavior] (PMID 22512859)
- Methamphetamine results in increased lysosome organization, in Microglia, Cell Line, Transformed, Intracellular Space (PMID 35643125)
- Methamphetamine affects memory (PMID 34461196, 38311184)
- SNCA protein affects the reaction [Methamphetamine affects memory] (PMID 38311184)
- CCK protein alternative form inhibits the reaction [Methamphetamine results in increased microglial cell activation], in Prefrontal Cortex (PMID 32916201)
- CCK protein alternative form inhibits the reaction [Methamphetamine results in increased microglial cell activation], in Corpus Striatum (PMID 32916201)
- CCK protein alternative form inhibits the reaction [Methamphetamine results in increased microglial cell activation], in Hippocampus (PMID 32916201)
- ginsenoside Re inhibits the reaction [Methamphetamine results in increased microglial cell activation], in Substantia Nigra, Microglia (PMID 24430743)
- Methamphetamine results in increased microglial cell activation, in Substantia Nigra, Microglia (PMID 24430743)
- Methamphetamine results in increased microglial cell activation, in Prefrontal Cortex (PMID 32916201)
- Methamphetamine results in increased microglial cell activation, in Corpus Striatum (PMID 32916201)
- Methamphetamine results in increased microglial cell activation, in Hippocampus (PMID 32916201)
- PRKCD affects the reaction [ginsenoside Re inhibits the reaction [Methamphetamine results in increased microglial cell activation]], in Substantia Nigra, Microglia (PMID 24430743)
- PRKCD affects the reaction [Methamphetamine results in increased microglial cell activation], in Substantia Nigra, Microglia (PMID 24430743)
- Methamphetamine results in increased microglial cell proliferation, in Mossy Fibers, Hippocampal, Neuroglia (PMID 38311184)
- [Methamphetamine results in increased microglial cell proliferation] which results in increased expression of AIF1 protein, in Mossy Fibers, Hippocampal, Neuroglia (PMID 38311184)
- [Methamphetamine results in increased microglial cell proliferation] which results in increased expression of CD68 protein, in Mossy Fibers, Hippocampal, Neuroglia (PMID 38311184)
- SNCA protein affects the reaction [Methamphetamine results in increased microglial cell proliferation], in Mossy Fibers, Hippocampal, Neuroglia (PMID 38311184)
- SNCA protein affects the reaction [[Methamphetamine results in increased microglial cell proliferation] which results in increased expression of AIF1 protein], in Mossy Fibers, Hippocampal, Neuroglia (PMID 38311184)
- SNCA protein affects the reaction [[Methamphetamine results in increased microglial cell proliferation] which results in increased expression of CD68 protein], in Mossy Fibers, Hippocampal, Neuroglia (PMID 38311184)
- Methamphetamine results in decreased mitochondrial electron transport, ubiquinol to cytochrome c, in Heart, Mitochondria (PMID 26307267)
- Methamphetamine results in decreased mitochondrion organization, in Substantia Nigra (PMID 32278788)
- SNCA gene mutant form inhibits the reaction [Methamphetamine results in decreased mitochondrion organization], in Substantia Nigra (PMID 32278788)
- Methamphetamine results in increased MyD88-dependent toll-like receptor 4 signaling pathway, in Liver (PMID 35688268)
- obeticholic acid inhibits the reaction [Methamphetamine results in increased MyD88-dependent toll-like receptor 4 signaling pathway], in Liver (PMID 35688268)
- Methamphetamine results in decreased myelination, in Corpus Callosum, Myelin Sheath (PMID 34562559)
- SNCA protein affects the reaction [Methamphetamine results in decreased myelination], in Corpus Callosum, Myelin Sheath (PMID 34562559)
- TFEB protein inhibits the reaction [Methamphetamine results in decreased myelination], in Corpus Callosum, Myelin Sheath (PMID 34562559)
- Methamphetamine results in increased necrotic cell death, in Heart (PMID 36914120)
- Methamphetamine results in increased negative regulation of cell population proliferation, in Brain, Microglia, Cell Line, Transformed (PMID 32768653)
- Methamphetamine results in increased negative regulation of glutathione peroxidase activity, in Corpus Striatum (PMID 29467000)
- Methamphetamine results in increased negative regulation of glutathione peroxidase activity, in Nucleus Accumbens (PMID 29467000)
- Methamphetamine results in increased negative regulation of glutathione peroxidase activity, in Tegmentum Mesencephali (PMID 29467000)
- PDYN gene mutant form promotes the reaction [Methamphetamine results in increased negative regulation of glutathione peroxidase activity], in Corpus Striatum (PMID 29467000)
- PDYN gene mutant form promotes the reaction [Methamphetamine results in increased negative regulation of glutathione peroxidase activity], in Nucleus Accumbens (PMID 29467000)
- PDYN gene mutant form promotes the reaction [Methamphetamine results in increased negative regulation of glutathione peroxidase activity], in Tegmentum Mesencephali (PMID 29467000)
- Methamphetamine results in increased negative regulation of microtubule polymerization, in Hippocampus (PMID 32278788)
- SNCA gene mutant form inhibits the reaction [Methamphetamine results in increased negative regulation of microtubule polymerization], in Hippocampus (PMID 32278788)
- Methamphetamine results in increased negative regulation of mucus secretion, in Colon, Intestinal Mucosa (PMID 35390362)
- [Neomycin co-treated with Metronidazole co-treated with Ampicillin co-treated with Vancomycin] inhibits the reaction [Methamphetamine results in increased negative regulation of mucus secretion], in Colon, Intestinal Mucosa (PMID 35390362)
- TLR4 gene mutant form inhibits the reaction [Methamphetamine results in increased negative regulation of mucus secretion], in Colon, Intestinal Mucosa (PMID 35390362)
- Methamphetamine results in increased negative regulation of multicellular organism growth, in Body Regions (PMID 35688268)
- obeticholic acid inhibits the reaction [Methamphetamine results in increased negative regulation of multicellular organism growth], in Body Regions (PMID 35688268)
- Methamphetamine results in increased neuron death, in Mossy Fibers, Hippocampal (PMID 38311184)
- SNCA protein affects the reaction [Methamphetamine results in increased neuron death], in Mossy Fibers, Hippocampal (PMID 38311184)
- Methamphetamine results in decreased neuron projection extension, in Hippocampus, Cells, Cultured (PMID 34461196)
- Methamphetamine results in decreased norepinephrine biosynthetic process, in Corpus Striatum (PMID 28919515)
- ginsenoside Re inhibits the reaction [Methamphetamine results in increased positive regulation of apoptotic process], in Brain, Neurons (PMID 24430743)
- HAP1 protein inhibits the reaction [Methamphetamine results in increased positive regulation of apoptotic process], in Brain, Hippocampus, Neurons, Cell Line (PMID 39800156)
- Methamphetamine affects positive regulation of apoptotic process, in Brain, Neurons (PMID 22512859)
- Methamphetamine results in increased positive regulation of apoptotic process, in Brain, Neurons (PMID 24430743)
- Methamphetamine results in increased positive regulation of apoptotic process, in Brain, Hippocampus, Neurons, Cell Line (PMID 39800156)
- PRKCD affects the reaction [ginsenoside Re inhibits the reaction [Methamphetamine results in increased positive regulation of apoptotic process]], in Brain, Neurons (PMID 24430743)
- PRKCD affects the reaction [Methamphetamine results in increased positive regulation of apoptotic process], in Brain, Neurons (PMID 24430743)
- [rottlerin results in decreased activity of PRKCD protein] inhibits the reaction [Methamphetamine affects positive regulation of apoptotic process], in Brain, Neurons (PMID 22512859)
- Methamphetamine results in decreased positive regulation of dopamine metabolic process, in Frontal Lobe (PMID 24072398)
- Methamphetamine results in decreased positive regulation of dopamine metabolic process, in Corpus Striatum (PMID 24072398)
- [Methamphetamine results in decreased positive regulation of dopamine metabolic process] which results in decreased abundance of 3,4-Dihydroxyphenylacetic Acid, in Frontal Lobe (PMID 24072398)
- [Methamphetamine results in decreased positive regulation of dopamine metabolic process] which results in decreased abundance of 3,4-Dihydroxyphenylacetic Acid, in Corpus Striatum (PMID 24072398)
- [Methamphetamine results in decreased positive regulation of dopamine metabolic process] which results in decreased abundance of Dopamine, in Frontal Lobe (PMID 24072398)
- [Methamphetamine results in decreased positive regulation of dopamine metabolic process] which results in decreased abundance of Dopamine, in Corpus Striatum (PMID 24072398)
- [Methamphetamine results in decreased positive regulation of dopamine metabolic process] which results in decreased abundance of Homovanillic Acid, in Frontal Lobe (PMID 24072398)
- [Methamphetamine results in decreased positive regulation of dopamine metabolic process] which results in decreased abundance of Homovanillic Acid, in Corpus Striatum (PMID 24072398)
- Methamphetamine results in increased positive regulation of dopamine metabolic process, in Corpus Striatum (PMID 26283213)
- [Methamphetamine results in increased positive regulation of dopamine metabolic process] which results in decreased abundance of 3,4-Dihydroxyphenylacetic Acid, in Corpus Striatum (PMID 26283213)
- [Methamphetamine results in increased positive regulation of dopamine metabolic process] which results in decreased abundance of Dopamine, in Corpus Striatum (PMID 26283213)
- [Methamphetamine results in increased positive regulation of dopamine metabolic process] which results in decreased abundance of Homovanillic Acid, in Corpus Striatum (PMID 26283213)
- Methamphetamine results in increased positive regulation of heart rate, in Heart (PMID 26307267)
- 6,7-dihydroxyflavone inhibits the reaction [Methamphetamine results in increased positive regulation of locomotion involved in locomotory behavior] (PMID 23934209)
